A human gene variant entry

[Variations]
mutations; OmimVar: 607478

[Networks]
Dopamine and serotonin metabolism (nt06028)
Neuroactive ligand signaling (nt06544)

[Diseases]
Major depressive disorder (H01646)
Attention deficit hyperactivity disorder (ADHD) (H01895)

Name of this variant: TPH2 mutation
KEGG variant 121278v1, Homo sapiens
Type: Loss of function
Gene: TPH2  tryptophan 5-hydroxylase 2

[References]
Zhang X et al. Loss-of-function mutation in tryptophan hydroxylase-2 identified in unipolar major depression. Neuron 45:11-6 (2005) doi:10.1016/j.neuron.2004.12.014
McKinney J et al. A loss-of-function mutation in tryptophan hydroxylase 2 segregating with attention-deficit/hyperactivity disorder. Mol Psychiatry 13:365-7 (2008) doi:10.1038/sj.mp.4002152
